ZDB-PUB-130605-16
Organism: Danio rerio
Type: Gene Ontology causal activity model

Steps, upstream to downstream:
1. activity of sfrp5 [mutant phenotype: PMID 23638093]
   is causally upstream of, negative effect (-) step 2 (non-canonical Wnt signaling pathway) [mutant phenotype: PMID 23638093]

2. non-canonical Wnt signaling pathway
   part of: convergent extension [PMID 23638093]

3. activity of sfrp5 [mutant phenotype: PMID 23638093]
   is causally upstream of, negative effect (-) step 4 (canonical Wnt signaling pathway) [mutant phenotype: PMID 23638093]

4. canonical Wnt signaling pathway
   part of: liver development [PMID 23638093]

5. activity of dvl2 [author statement supported by traceable reference, mutant phenotype: PMID 23638093]
   part of: non-canonical Wnt signaling pathway [PMID 23638093]

6. activity of wnt2bb [author statement supported by traceable reference, mutant phenotype: PMID 23638093]
   part of: canonical Wnt signaling pathway [PMID 23638093]

Gene products: dvl2, sfrp5, wnt2bb